A compound

## Reactions
* [Glycogen-synthase D] + H2O <=> this compound + Orthophosphate (R04156, EC 3.1.3.42)

This compound is [Glycogen-synthase I].
KEGG compound C03186

## Comment
* Generic compound in reaction hierarchy

## Cross-references
* PubChem: 6065
